Benzoic Acid
Oryctolagus cuniculus, Comparative Toxicogenomics Database, MeSH D019817

Benzoic Acid results in decreased activity of protein:
- PIPOX (PMID 9045710)

Interactions in context:
- Benzoic Acid inhibits the reaction [PIPOX protein results in increased metabolism of pipecolic acid] (PMID 9045710)
